relA-mazEF
Escherichia coli K-12 MG1655, RegulonDB 14.5

Location: 2909894-2913651, reverse strand
Promoter sequences: the transcription start is the capital letter

Genes in order:
1. relA (b2784): GDP/GTP pyrophosphokinase
2. mazE (b2783): antitoxin of the MazF-MazE toxin-antitoxin system MazE
3. mazF (b2782): endoribonuclease toxin MazF
4. mazG (b2781): nucleoside triphosphate pyrophosphohydrolase

Transcription units:
- relA, mazE, mazF, from promoter relAp2 (sigma70), start -626 from relA, sequence ttttcgcattctgaaggcctggatctgtatctcgcccccgatagtgagatactcgaaaccGtctctggtgagatgccctgg; activated by ppGpp, H-NS, CRP-cyclic-AMP. Weak evidence, PMID 2844820, 8226627.
- mazE. Unrated evidence, PMID 35012340.
- mazE, mazF; activated by AmeF. Unrated evidence, PMID 35012340.
- relA, from promoter relAp3 (sigma54), start -49 from relA, sequence tggatatgttcccacacacgggacatctggaatcgatggtacttttctcgcgcgttaaatAgttgcgatttgccgatttcg. Weak evidence, PMID 24947454.
- relA, from promoter relAp4 (sigma54), start -667 from relA, sequence ccgcaccgctaagttcggcagatcgcgaaaaactggaacgcttttcgcattctgaaggccTggatctgtatctcgcccccg; activated by NtrC-Pasp. Weak evidence, PMID 24947454.
- relA, mazE, mazF, from promoter relAp1 (sigma70), start -178 from relA, sequence gtgttatgcagcaaattataaaactggaacctattcgtatagtttatgtatcctgtaaccCtgcaacgctggctcgggata; repressed by HipB, HipAB. Weak evidence, PMID 8226627, 2844820, 19702577, 18430135.
- mazE, mazF, mazG, from promoter mazEp1, start -29 from mazE, sequence cacgggagttaggccgaaatttgctcgtatctacaatgtagattgatatatactgtatctAcatatgatagcggtttgagg; activated by Fis; repressed by ppGpp, MazE antitoxin of the MazF-MazE toxin-antitoxin system /, MazEF. Strong evidence, PMID 11071896, 16390452, 2844820, 8226627, 8650219, 19251848.
- mazE, mazF, mazG, from promoter mazEp2, start -16 from mazE, sequence ccgaaatttgctcgtatctacaatgtagattgatatatactgtatctacatatgatagcgGtttgaggaaagggttatgat; activated by Fis; repressed by MazE antitoxin of the MazF-MazE toxin-antitoxin system /, MazEF. Strong evidence, PMID 11071896, 16390452, 2844820, 8226627, 8650219, 19251848.
